pfn1 (ZFIN:ZDB-GENE-031002-33)
Organism: Danio rerio
Type: Gene Ontology causal activity model

Annotated activities:
- pfn1 acts causally upstream of or within epiboly involved in gastrulation with mouth forming second [mutant phenotype: PMID 18941507]
- pfn1 acts causally upstream of or within convergent extension involved in gastrulation [genetic interaction: PMID 18941507]